A drug

Properties:
Formula: C17H13ClN2O2
Exact mass: 312.0666
Mol weight: 312.7503

Efficacy:
Analgesic, Anti-inflammatory

Interactions:
Drug interaction

Class:
Anti-inflammatory
DG01504  Nonsteroidal anti-inflammatory drug (NSAID)
DG01906  Anti-inflammatory drug, acetic acid derivatives

The drug described above: Lonazolac (INN)
KEGG drug D07265

Classification:
Anatomical Therapeutic Chemical (ATC) classification > M MUSCULO-SKELETAL SYSTEM > M01 ANTIINFLAMMATORY AND ANTIRHEUMATIC PRODUCTS > M01A ANTIINFLAMMATORY AND ANTIRHEUMATIC PRODUCTS, NON-STEROIDS > M01AB Acetic acid derivatives and related substances > M01AB09 Lonazolac
Drug groups > Anti-inflammatory > DG01504  Nonsteroidal anti-inflammatory drug (NSAID) > DG01906  Anti-inflammatory drug, acetic acid derivatives > DG00749  Lonazolac

Comment:
Nonsteroidal anti-inflammatory drug (NSAID)
ATC code: M01AB09
Chemical structure group: DG00749

Cross-references:
CAS: 53808-88-1
PubChem: 51091603
ChEBI: 76164
LigandBox: D07265
NIKKAJI: J10.864B
